EC 6.3.2.B16: L-valine-specific L-amino acid ligase (BRENDA)
Reaction: 2 ATP + L-valine + 2 L-Baa = 2 ADP + 2 phosphate + L-Val-(L-Baa)2
Class: Ligases > Forming carbon-nitrogen bonds > Acid—amino-acid ligases (peptide synthases)
Synonyms: oligomer L-amino acid ligase, oligopeptide ligase, rizB

Protein in Bacillus subtilis: C0STU2 (C0STU2: gene rizB, two variants P1 and P2) [Kino 2010]; C0STU2 [Arai 2010]
Reaction and mechanism in Bacillus subtilis: 2 ATP + L-valine + 2 L-Baa = 2 ADP + 2 phosphate + L-Val-(L-Baa)2 (Baa: Leu, Ile, Met) [Kino 2010]; 3 ATP + 3 L-valine + L-Zaa = 3 ADP + 3 phosphate + L-Val-L-Val-L-Val-L-amino-acid-L-Zaa (Zaa: Arg, His, Gln, Asn or Phe) [Kino 2010]; ATP + 2 L-valine + L-Yaa = 2 ADP + 2 phosphate + L-Val-L-Val-L-Yaa (Yaa: Arg, Lys, His, Gln, Asn, Ala, Ser, Thr, Gly, Leu, Ile, Met, Phe or Trp) [Kino 2010]; n-1 ATP + n L-Xaa = n-1 ADP + n-1 phosphate + (Xaa)n (Xaa: Val, Leu, or Met. n = 2-5) [Kino 2010]; n-1 ATP + n L-Xaa = n-1 ADP + n-1 phosphate + (Xaa)n (the enzyme catalyzes the synthesis of oligopeptides from unprotected L-amino acids in an ATP-dependent manner, showing synthesis of various oligopeptides consisting of two to five amino acids, e.g. synthesis of Val-Val-Val tripeptide by the enzyme RizB. The enzyme shows highest activity with Val, Ile, Leu, and Met as substrates. RizB shows specificity toward N-terminal substrates, but is relaxed in the specificity for the C-terminus) [Kino 2010]
Substrates and products in Bacillus subtilis: 2 ATP + 2 L-Val + Gly -> 2 ADP + 2 phosphate + L-Val-L-Val-Gly [Kino 2010]; 2 ATP + 2 L-Val + L-Ala -> 2 ADP + 2 phosphate + L-Val-L-Val-L-Ala [Kino 2010]; 2 ATP + 2 L-Val + L-Arg -> 2 ADP + 2 phosphate + L-Val-L-Val-L-Arg [Kino 2010]; 2 ATP + 2 L-Val + L-Asn -> 2 ADP + 2 phosphate + L-Val-L-Val-L-Asn [Kino 2010]; 2 ATP + 2 L-Val + L-Gln -> 2 ADP + 2 phosphate + L-Val-L-Val-L-Gln [Kino 2010]; 2 ATP + 2 L-Val + L-His -> 2 ADP + 2 phosphate + L-Val-L-Val-L-His [Kino 2010]; 2 ATP + 2 L-Val + L-Ile -> 2 ADP + 2 phosphate + L-Val-L-Val-L-Ile [Kino 2010]; 2 ATP + 2 L-Val + L-Leu -> 2 ADP + 2 phosphate + L-Val-L-Val-L-Leu [Kino 2010]; 2 ATP + 2 L-Val + L-Lys -> 2 ADP + 2 phosphate + L-Val-L-Val-L-Lys [Kino 2010]; 2 ATP + 2 L-Val + L-Met -> 2 ADP + 2 phosphate + L-Val-L-Val-L-Met [Kino 2010]; 2 ATP + 2 L-Val + L-Phe -> 2 ADP + 2 phosphate + L-Val-L-Val-L-Phe [Kino 2010]; 2 ATP + 2 L-Val + L-Ser -> 2 ADP + 2 phosphate + L-Val-L-Val-L-Ser [Kino 2010]; 2 ATP + 2 L-Val + L-Thr -> 2 ADP + 2 phosphate + L-Val-L-Val-L-Thr [Kino 2010]; 2 ATP + 2 L-Val + L-Trp -> 2 ADP + 2 phosphate + L-Val-L-Val-L-Trp [Kino 2010]; 2 ATP + 3 L-leucine -> 2 ADP + 2 phosphate + L-Leu-L-Leu-L-Leu (the enzyme synthesizes homo-oligomers of two to five amino acids. ATP cannot by replaced with GTP, CTP or dTTP) [Kino 2010]; 2 ATP + 3 L-methionine -> 2 ADP + 2 phosphate + L-Met-L-Met-L-Met (the enzyme synthesizes homo-oligomers of two to five amino acids. ATP cannot by replaced with GTP, CTP or dTTP) [Kino 2010]; 2 ATP + 3 L-valine -> 2 ADP + 2 phosphate + L-Val-L-Val-L-Val (the enzyme synthesizes homo-oligomers of two to five amino acids. ATP cannot by replaced with GTP, CTP or dTTP) [Kino 2010]; 2 ATP + L-Val + 2 L-Leu -> 2 ADP + 2 phosphate + L-Val-L-Leu-L-Leu [Kino 2010]; 2 ATP + L-Val + 2 L-Met -> 2 ADP + 2 phosphate + L-Met-L-Met-L-Met [Kino 2010]; 2 ATP + L-Val + L-Arg-L-Ser -> 2 ADP + phosphate + L-Val-L-Arg-L-Ser (no homopeptides of Val-Val and Val-Val-Val are detected. This suggests that the enzyme preferentially uses dipeptides as the C-terminal substrate) [Kino 2010]; 2 ATP + L-Val + L-Val + L-Arg-L-Ser -> 2 ADP + 2 phosphate + L-Val-L-Val-L-Arg-L-Ser (no homopeptides of Val-Val and Val-Val-Val are detected. This suggests that the enzyme preferentially uses dipeptides as the C-terminal substrate) [Kino 2010]; 2 ATP + Val + 2 L-Ile -> 2 ADP + 2 phosphate + L-Val-L-Ile-L-Ile [Kino 2010]; 3 ATP + 3 L-Val + L-Arg -> 3 ADP + 3 phosphate + L-Val-L-Val-L-Val-L-Arg [Kino 2010]
Substrates and products in Bacillus subtilis: 3 ATP + 3 L-Val + L-Gln -> 3 ADP + 3 phosphate + L-Val-L-Val-L-Val-L-Gln [Kino 2010]; 3 ATP + 3 L-Val + L-His -> 3 ADP + 3 phosphate + L-Val-L-Val-L-Val-L-His [Kino 2010]; 3 ATP + 3 L-Val + L-Phe -> 3 ADP + 3 phosphate + L-Val-L-Val-L-Val-L-Phe [Kino 2010]; 3 ATP + 4 L-leucine -> 3 ADP + 3 phosphate + L-Leu-L-Leu-L-Leu-L-Leu (the enzyme synthesizes homo-oligomers of two to five amino acids. ATP cannot by replaced with GTP, CTP or dTTP) [Kino 2010]; 3 ATP + 4 L-methionine -> 3 ADP + 3 phosphate + L-Met-L-Met-L-Met-L-Met (the enzyme synthesizes homo-oligomers of two to five amino acids. ATP cannot by replaced with GTP, CTP or dTTP) [Kino 2010]; 3 ATP + 4 L-valine -> 3 ADP + 3 phosphate + L-Val-L-Val-L-Val-L-Val (the enzyme synthesizes homo-oligomers of two to five amino acids. ATP cannot by replaced with GTP, CTP or dTTP) [Kino 2010]; 4 ATP + 5 L-leucine -> 4 ADP + 4 phosphate + L-Leu-L-Leu-L-Leu-L-Leu-L-Leu (the enzyme synthesizes homo-oligomers of two to five amino acids. ATP cannot by replaced with GTP, CTP or dTTP) [Kino 2010]; 4 ATP + 5 L-methionine -> 4 ADP + 4 phosphate + L-Met-L-Met-L-Met-L-Met-L-Met (the enzyme synthesizes homo-oligomers of two to five amino acids. ATP cannot by replaced with GTP, CTP or dTTP) [Kino 2010]; 4 ATP + 5 L-valine -> 4 ADP + 4 phosphate + L-Val-L-Val-L-Val-L-Val-L-Val (the enzyme synthesizes homo-oligomers of two to five amino acids. ATP cannot by replaced with GTP, CTP or dTTP) [Kino 2010]; ATP + 2 L-leucine -> ADP + phosphate + L-Leu-L-Leu (the enzyme synthesizes homo-oligomers of two to five amino acids. ATP cannot by replaced with GTP, CTP or dTTP) [Kino 2010]; ATP + 2 L-methionine -> ADP + phosphate + L-Met-L-Met (the enzyme synthesizes homo-oligomers of two to five amino acids. ATP cannot by replaced with GTP, CTP or dTTP) [Kino 2010]; ATP + 2 L-valine -> ADP + phosphate + L-Val-L-Val (the enzyme synthesizes homo-oligomers of two to five amino acids. ATP cannot by replaced with GTP, CTP or dTTP) [Kino 2010]; ATP + L-Val + L-Arg -> ADP + phosphate + L-Val-L-Arg [Kino 2010]; ATP + L-Val + L-Arg-L-Ser -> ADP + phosphate + L-Val-L-Arg-L-Ser + L-Val-L-Val-L-Arg-L-Ser (no homopeptides of Val-Val and Val-Val-Val are detected. The enzyme preferentially uses dipeptides as the C-terminal substrates) [Kino 2010]; ATP + L-Val + L-Arg-NHOH -> ADP + phosphate + L-Val-L-Arg-NHOH + L-Val-L-Val-L-Arg-NHOH [Kino 2010]; ATP + L-Val + L-Phe-NHOH -> ADP + phosphate + L-Val-L-Phe-NHOH + L-Val-L-Val-L-Phe-NHOH [Kino 2010]
Substrates and products in Bacillus subtilis: dipeptides, tripeptides, tetrapeptides and pentapeptides are synthesized in the reaction mixtures containing Val, Leu, or Met as substrate. When Ile is used, the longest peptides are tetrapeptides. No peptides are detected when the other 15 amino acids are used as substrates. When Leu, Ile, or Met is used as substrate with Val, heteropeptides containing two residues of Leu, Ile, and Met are detected. No heteropeptides containing Tyr. Pro, Cys, Asp or Glu are detected. When other amino acids that are not usable for homopeptide synthesis are used as substrate, heteropeptides containing only one amino acid residue of these amino acids are detected. Substrate recognition at the N-terminus influences the resulting heteropeptide sequence. The enzyme does not participate in peptide-to-peptide ligation. Very low activity with D-amino acids [Kino 2010]; the enzyme catalyzes the synthesis of oligopeptides from unprotected L-amino acids in an ATP-dependent manner. Synthesis of various oligopeptides consisting of two to five amino acids, e.g. synthesis of Val-Val-Val tripeptide by the enzyme RizB. The enzyme shows highest activity with Val, Ile, Leu, and Met as substrates. In the reaction with Val, tetramers are the longest products synthesized, trimer are formed with Co2+. RizB shows specificity toward N-terminal substrates, but is relaxed in the specificity for the C-terminus, mass spectrometric reaction analysis, overview [Kino 2010]; 2 ATP + 3 L-valine -> 2 ADP + 2 phosphate + L-Val-L-Val-L-Val (the enzyme synthesizes homo-oligomers of two to four amino acids. ATP cannot by replaced with GTP, CTP or dTTP) [Arai 2010]; 3 ATP + 4 L-valine -> 3 ADP + 3 phosphate + L-Val-L-Val-L-Val-L-Val (the enzyme synthesizes homo-oligomers of two to four amino acids. ATP cannot by replaced with GTP, CTP or dTTP) [Arai 2010]; ATP + 2 L-valine -> ADP + phosphate + L-Val-L-Val (the enzyme synthesizes homo-oligomers of two to four amino acids. ATP cannot by replaced with GTP, CTP or dTTP) [Arai 2010]; ATP + L-valine + L-Val-L-Val -> ADP + phosphate + L-Val-L-Val-L-Val [Arai 2010]; ATP + L-valine + L-Val-L-Val-L-Val -> ADP + phosphate + L-Val-L-Val-L-Val-L-Val [Arai 2010]
Cofactors in Bacillus subtilis: ATP (dependent on, cannot be replaced by GTP, CTP, or TTP) [Kino 2010]
Metals and ions in Bacillus subtilis: Co2+ (required. Mg2+ can be replaced with Mn2+ and Co2+. The use of Mn2+ or Co2+ decreases activity and the maximum length of peptide synthesized becomes shorter) [Kino 2010]; Co2+ (can replace Mg2+, but with lower activity) [Kino 2010]; Mg2+ (required. Mg2+ can be replaced with Mn2+ and Co2+. The use of Mn2+ or Co2+ decreases activity and the maximum length of peptide synthesized becomes shorter) [Kino 2010]; Mg2+ (required, best metal cofactor, can be replaced by Mn2+ or Co2+) [Kino 2010]; Mn2+ (required. Mg2+ can be replaced with Mn2+ and Co2+. The use of Mn2+ or Co2+ decreases activity and the maximum length of peptide synthesized becomes shorter) [Kino 2010]; Mn2+ (can replace Mg2+, but with lower activity) [Kino 2010]; in the reaction with Val, tetramers are the longest products synthesized, trimer are formed with Co2+ [Kino 2010]
Function in Bacillus subtilis: evolution (the enzyme RizB shows high sequence homology to protein BL02410, UniProt ID Q65P25, from Bacillus licheniformis. In contrast to the other L-amino acid ligases, e.g. RizA and YwfE, RizB catalyzes the formation of oligomers from L-amino acids) [Kino 2010]; metabolism (the enzyme might be involved in the rhizocticin biosynthesis) [Kino 2010]; physiological function (the enzyme is involved in rhizocticin biosynthesis) [Kino 2010]
pH optimum in Bacillus subtilis: 8 (assay at) [Kino 2010]; 9 (about, recombinant enzyme) [Kino 2010]; 9-9.5 [Kino 2010]
pH range in Bacillus subtilis: 7.5-9.5 (activity range, recombinant enzyme, profile overview) [Kino 2010]; 8-10 (pH 8.0: about 50% of maximal activity, significant decrease in activity above pH 10.0) [Kino 2010]
Temperature optimum in Bacillus subtilis: 30 °C (assay at) [Kino 2010]; 40 °C [Kino 2010]; 40 °C (recombinant enzyme) [Kino 2010]
Temperature range in Bacillus subtilis: 25-45 °C (activity range, recombinant enzyme, profile overview) [Kino 2010]; 30-45 °C (30°C: about 35% of maximal activity, 45°C: about 80% of maximal activity) [Kino 2010]
Cloning in Bacillus subtilis: expression in Escherichia coli as His-tagged protein [Kino 2010]; gene rizB, two splicing variants, rizB-P1 and rizB-P2, transcriptional analysis and DNA and amino acid sequence determination and analysis, sequence comparison, recombinant overexpression of the His-tagged enzyme in Escherichia coli strain BL21(DE3) [Kino 2010]
Purification in Bacillus subtilis: recombinant His-tagged enzyme from Escherichia coli strain BL21(DE3) by nickel affinity chromatography and gel filtration [Kino 2010]
Names used in Bacillus subtilis: oligomer L-amino acid ligase [Kino 2010]; oligopeptide ligase [Kino 2010]; rizB [Kino 2010, Arai 2010]

Protein in Bacillus subtilis NBRC3134: C0STU2 (C0STU2: gene rizB, two variants P1 and P2) [Kino 2010]; C0STU2 [Arai 2010]
Substrates and products in Bacillus subtilis NBRC3134: 2 ATP + 2 L-Val + L-Ala -> 2 ADP + 2 phosphate + L-Val-L-Val-L-Ala [Kino 2010]; 2 ATP + 2 L-Val + L-Arg -> 2 ADP + 2 phosphate + L-Val-L-Val-L-Arg [Kino 2010]; dipeptides, tripeptides, tetrapeptides and pentapeptides are synthesized in the reaction mixtures containing Val, Leu, or Met as substrate. When Ile is used, the longest peptides are tetrapeptides. No peptides are detected when the other 15 amino acids are used as substrates. When Leu, Ile, or Met is used as substrate with Val, heteropeptides containing two residues of Leu, Ile, and Met are detected. No heteropeptides containing Tyr. Pro, Cys, Asp or Glu are detected. When other amino acids that are not usable for homopeptide synthesis are used as substrate, heteropeptides containing only one amino acid residue of these amino acids are detected. Substrate recognition at the N-terminus influences the resulting heteropeptide sequence. The enzyme does not participate in peptide-to-peptide ligation. Very low activity with D-amino acids [Kino 2010]; the enzyme catalyzes the synthesis of oligopeptides from unprotected L-amino acids in an ATP-dependent manner. Synthesis of various oligopeptides consisting of two to five amino acids, e.g. synthesis of Val-Val-Val tripeptide by the enzyme RizB. The enzyme shows highest activity with Val, Ile, Leu, and Met as substrates. In the reaction with Val, tetramers are the longest products synthesized, trimer are formed with Co2+. RizB shows specificity toward N-terminal substrates, but is relaxed in the specificity for the C-terminus, mass spectrometric reaction analysis, overview [Kino 2010]; 2 ATP + 3 L-valine -> 2 ADP + 2 phosphate + L-Val-L-Val-L-Val (the enzyme synthesizes homo-oligomers of two to four amino acids. ATP cannot by replaced with GTP, CTP or dTTP) [Arai 2010]; 3 ATP + 4 L-valine -> 3 ADP + 3 phosphate + L-Val-L-Val-L-Val-L-Val (the enzyme synthesizes homo-oligomers of two to four amino acids. ATP cannot by replaced with GTP, CTP or dTTP) [Arai 2010]; ATP + 2 L-valine -> ADP + phosphate + L-Val-L-Val (the enzyme synthesizes homo-oligomers of two to four amino acids. ATP cannot by replaced with GTP, CTP or dTTP) [Arai 2010]; ATP + L-valine + L-Val-L-Val -> ADP + phosphate + L-Val-L-Val-L-Val [Arai 2010]; ATP + L-valine + L-Val-L-Val-L-Val -> ADP + phosphate + L-Val-L-Val-L-Val-L-Val [Arai 2010]

References:
[Kino 2010] Kino, K.; Arai, T.; Tateiwa, D. A novel L-amino acid ligase from Bacillus subtilis NBRC3134 catalyzed oligopeptide synthesis (2010), Biosci. Biotechnol. Biochem., 74, 129-134.
[Arai 2010] Arai, T.; Kino, K. New L-amino acid ligases catalyzing oligopeptide synthesis from various microorganisms (2010), Biosci. Biotechnol. Biochem., 74, 1572-1577.